hexadecanoyl-CoA + malonyl-CoA + H(+) = 3-oxooctadecanoyl-CoA + CO2 + CoA
Rhea reaction RHEA:35315

Left side:
- hexadecanoyl-CoA [palmitoyl-CoA(4−)]: CHEBI:57379; formula C37H62N7O17P3S, charge -4; SMILES CCCCCCCCCCCCCCCC(=O)SCCNC(=O)CCNC(=O)[C@H](O)C(C)(C)COP(=O)([O-])OP(=O)([O-])OC[C@H]1O[C@@H](n2cnc3c(N)ncnc32)[C@H](O)[C@@H]1OP(=O)([O-])[O-]
- malonyl-CoA [malonyl-CoA(5−)]: CHEBI:57384; formula C24H33N7O19P3S, charge -5; SMILES CC(C)(COP(=O)([O-])OP(=O)([O-])OC[C@H]1O[C@@H](n2cnc3c(N)ncnc32)[C@H](O)[C@@H]1OP(=O)([O-])[O-])[C@@H](O)C(=O)NCCC(=O)NCCSC(=O)CC(=O)[O-]
- H(+) [hydron]: CHEBI:15378; formula H, charge 1; SMILES [H+]
Right side:
- 3-oxooctadecanoyl-CoA [3-oxooctadecanoyl-CoA(4−)]: CHEBI:71407; formula C39H64N7O18P3S, charge -4; SMILES CCCCCCCCCCCCCCCC(=O)CC(=O)SCCNC(=O)CCNC(=O)[C@H](O)C(C)(C)COP(=O)([O-])OP(=O)([O-])OC[C@H]1O[C@@H](n2cnc3c(N)ncnc32)[C@H](O)[C@@H]1OP(=O)([O-])[O-]
- CO2 [carbon dioxide]: CHEBI:16526; formula CO2, charge 0; SMILES O=C=O
- CoA [coenzyme A(4−)]: CHEBI:57287; formula C21H32N7O16P3S, charge -4; SMILES CC(C)(COP(=O)([O-])OP(=O)([O-])OC[C@H]1O[C@@H](n2cnc3c(N)ncnc32)[C@H](O)[C@@H]1OP(=O)([O-])[O-])[C@@H](O)C(=O)NCCC(=O)NCCS
Reaction SMILES (left to right): CCCCCCCCCCCCCCCC(=O)SCCNC(=O)CCNC(=O)[C@H](O)C(C)(C)COP(=O)([O-])OP(=O)([O-])OC[C@H]1O[C@@H](N2C=NC3=C2N=CN=C3N)[C@H](O)[C@@H]1OP(=O)([O-])[O-].CC(C)(COP(=O)([O-])OP(=O)([O-])OC[C@H]1O[C@@H](N2C=NC3=C2N=CN=C3N)[C@H](O)[C@@H]1OP(=O)([O-])[O-])[C@@H](O)C(=O)NCCC(=O)NCCSC(=O)CC(=O)[O-].[H+]>>CCCCCCCCCCCCCCCC(=O)CC(=O)SCCNC(=O)CCNC(=O)[C@H](O)C(C)(C)COP(=O)([O-])OP(=O)([O-])OC[C@H]1O[C@@H](N2C=NC3=C2N=CN=C3N)[C@H](O)[C@@H]1OP(=O)([O-])[O-].O=C=O.CC(C)(COP(=O)([O-])OP(=O)([O-])OC[C@H]1O[C@@H](N2C=NC3=C2N=CN=C3N)[C@H](O)[C@@H]1OP(=O)([O-])[O-])[C@@H](O)C(=O)NCCC(=O)NCCS
Status: approved, chemically balanced.
Cross-references: Reactome R-HSA-548814.3
Specific form of: a long-chain fatty acyl-CoA + malonyl-CoA + H(+) = a long-chain 3-oxo-fatty acyl-CoA + CO2 + CoA (RHEA:87635)

Enzymes curated in Swiss-Prot (15 proteins, 9 organisms):
- Caenorhabditis elegans: elo-2, Long chain fatty acid elongase 2 (Q9XVQ9; physiological direction left-to-right; experimental; PMID:12586704)
- Drosophila melanogaster (Fruit fly): Baldspot, Very long chain fatty acid elongase 6 (Q9VV87; physiological direction left-to-right; experimental; PMID:26214738)
- Homo sapiens (Human): ELOVL7, Very long chain fatty acid elongase 7 (A1L3X0; physiological direction left-to-right; experimental; PMID:20937905, PMID:21959040); ELOVL6, Very long chain fatty acid elongase 6 (Q9H5J4; physiological direction left-to-right; experimental; PMID:19575253, PMID:20937905, PMID:25003994); ELOVL3, Very long chain fatty acid elongase 3 (Q9HB03; physiological direction left-to-right; experimental; PMID:19575253, PMID:20937905)
- Mus musculus (Mouse): Elovl3, Very long chain fatty acid elongase 3 (O35949; physiological direction left-to-right; by similarity); Elovl6, Very long chain fatty acid elongase 6 (Q920L5; physiological direction left-to-right; experimental; PMID:11567032, PMID:17906635); Elovl7, Very long chain fatty acid elongase 7 (Q9D2Y9; physiological direction left-to-right; by similarity)
- Rattus norvegicus (Rat): Elovl7, Very long chain fatty acid elongase 7 (D4ADY9; physiological direction left-to-right; by similarity); Elovl6, Very long chain fatty acid elongase 6 (Q920L6; physiological direction left-to-right; experimental; PMID:20228221)
- Saccharomyces cerevisiae (strain ATCC 204508 / S288c) (Baker's yeast): ELO2, Fatty acid elongase 2 (P25358; physiological direction left-to-right; experimental; PMID:12087109, PMID:17719544); ELO3, Fatty acid elongase 3 (P40319; physiological direction left-to-right; experimental; PMID:17719544)
- Bos taurus (Bovine): ELOVL7, Very long chain fatty acid elongase 7 (A0JNC4; physiological direction left-to-right; by similarity)
- Danio rerio (Zebrafish) (Brachydanio rerio): elovl6, Very long chain fatty acid elongase 6 (Q6PC64; physiological direction left-to-right; by similarity)
- Gallus gallus (Chicken): ELOVL6, Very long chain fatty acid elongase 6 (Q5ZJR8; physiological direction left-to-right; by similarity)

Literature: PMID:20937905, PMID:19763486, PMID:25003994
